Pathway figure: Three dysregulated signaling pathways in MPNs: JAK-STAT, PI3K/AKT/mTOR and MAPK/ERK
Paper: Advances in the Diagnosis and Treatment of Myeloproliferative Neoplasms (MPNs). Xinyu Ma, et al. Cancers (Basel). 2025 Oct;17(19). PMC12523517, F4
Possible Homo sapiens genes, matched automatically to the figure's text: MMP9, SOS1, MYC, JAK2, STAT3, PDK1, TNF, BAD, HK2

Caption: Three dysregulated signaling pathways in MPNs: JAK-STAT, PI3K/AKT/mTOR and MAPK/ERK. Mutant JAK2 persistently activates STAT3/5. STAT5 upregulates the expressions of pro proliferative genes (such as cyclin D1 and MYC) and anti-apoptotic genes (such as BCL-XL and MCL-1). The PI3K/AKT/mTOR pathway synergizes with JAK-STAT signaling. JAK2 phosphorylates the insulin receptor substrate (IRS) protein, recruits the PI3K, catalyzes phosphatidylinositol diphosphate (PIP2) to generate inositol triphosphate (PIP3), and activates 3-phosphoinositide-dependent protein kinase 1 (PDK1) and AKT. Activated AKT drives glycolysis (upregulation of GLUT1 and HK2) and protein synthesis (activation of S6K) by phosphorylating the pro apoptotic protein BAD. JAK2 phosphorylates SOS1 and promotes RAS (KRAS/NRAS) to bind GTP, which triggers RAF-MEK-ERK cascade. Asterisk represents mutation
